Organism: Homo sapiens
Source: CORUM
Purification: tandem affinity purification
Reference: PMID 14743216

Subunits (14):
- CDC37 (cell division cycle 37, HSP90 cochaperone): Hsp90 co-chaperone Cdc37
- CHUK (component of inhibitor of nuclear factor kappa B kinase complex): Inhibitor of nuclear factor kappa-B kinase subunit alpha
- FBL (fibrillarin rRNA 2'-O-methyltransferase): rRNA 2'-O-methyltransferase fibrillarin
- HSP90AA1 (heat shock protein 90 alpha family class A member 1): Heat shock protein HSP 90-alpha
- HSP90AB1 (heat shock protein 90 alpha family class B member 1): Heat shock protein HSP 90-beta
- IKBKB (inhibitor of nuclear factor kappa B kinase subunit beta): Inhibitor of nuclear factor kappa-B kinase subunit beta
- IKBKG (inhibitor of nuclear factor kappa B kinase regulatory subunit gamma): NF-kappa-B essential modulator
- MAP3K14 (mitogen-activated protein kinase kinase kinase 14): Mitogen-activated protein kinase kinase kinase 14
- RPL30 (ribosomal protein L30): Large ribosomal subunit protein eL30
- RPL4 (ribosomal protein L4): Large ribosomal subunit protein uL4
- RPL6 (ribosomal protein L6): Large ribosomal subunit protein eL6
- RPL8 (ribosomal protein L8): Large ribosomal subunit protein uL2
- RPS11 (ribosomal protein S11): Small ribosomal subunit protein uS17
- RPS13 (ribosomal protein S13): Small ribosomal subunit protein uS15

Complex: TNF-alpha/NF-kappa B signaling complex 6
Functions: cytokine activity; canonical NF-kappaB signal transduction
